Organism: Homo sapiens

Complexes listed under this subunit:
1. [this subunit] x2 [PDB; PDB:1jmj]

Subunit: SERPIND1